Reactions with no subsystem in an unnamed organism (part 3 of 5)
Subsystem of iKS1317 (BioModels BIOMD0000001087), a genome-scale metabolic model of an unnamed organism. It holds 574 reactions and 365 genes.

174. acyl-(acyl carrier protein):phosphate acyltransferase (ante-iso-C15:0)
   Ante-isopentadecanoyl-ACP (ante-iso-C15:0ACP) + H+ + Phosphate => acyl carrier protein + Ante-isopentadecanoyl-phosphate (ante-iso-C15:0)  (cytoplasm)

175. acyl-phosphate:glycerol-3-phosphate acyltransferase (ante-iso-C15:0)
   Ante-isopentadecanoyl-phosphate (ante-iso-C15:0) + Glycerol 3-phosphate => 1-ante-isopentadecanoyl-sn-glycerol 3-phosphate + H+ + Phosphate  (cytoplasm)

176. 1-pentadecanoyl-sn-glycerol 3-phosphate O-acyltransferase (ante-iso-C15:0), EC 2.3.1.51
   1-ante-isopentadecanoyl-sn-glycerol 3-phosphate + Ante-isopentadecanoyl-ACP (ante-iso-C15:0ACP) => acyl carrier protein + 1,2-diante-isopentadecanoyl-sn-glycerol 3-phosphate  (cytoplasm)
   Genes: SCM10.08c or 2SCG4.01 or 2SCG1.03 or SCL24.02 or 2SCI34.12c or SC6E10.16c

177. acylphosphatase (ante-iso-C15:0), EC 3.6.1.7
   Ante-isopentadecanoyl-phosphate (ante-iso-C15:0) + H2O => Ante-isopentadecanoate (ante-iso-C15:0) + 2 H+ + Phosphate  (cytoplasm)
   Genes: SC7A1.20

178. Triacylglycerol synthase (ante-iso-C15:0), EC 2.3.1.20
   1,2-Diacyl-sn-glycerol (diante-isopentadecanoyl, ante-iso-C15:0) + Ante-isopentadecanoyl-ACP (ante-iso-C15:0ACP) => acyl carrier protein + Triacylglycerol (triante-isopentadecanoyl, ante-iso-C15:0)  (cytoplasm)

179. enoyl-[acyl-carrier-protein] reductase (NADPH) (ante-iso-C15:0), EC 1.3.1.10
   H+ + Nicotinamide adenine dinucleotide phosphate - reduced + trans-ante-isopentadec-2-enoyl-[acyl-carrier protein] => Ante-isopentadecanoyl-ACP (ante-iso-C15:0ACP) + Nicotinamide adenine dinucleotide phosphate  (cytoplasm)
   Genes: SCO1814

180. enoyl-[acyl-carrier-protein] reductase (NADPH) (ante-iso-C13:0), EC 1.3.1.10
   H+ + Nicotinamide adenine dinucleotide phosphate - reduced + trans-ante-isotridec-2-enoyl-[acyl-carrier protein] => Ante-isotridecanoyl-ACP (ante-iso-C13:0ACP) + Nicotinamide adenine dinucleotide phosphate  (cytoplasm)
   Genes: SCO1814

181. enoyl-[acyl-carrier-protein] reductase (NADPH) (ante-iso-C11:0), EC 1.3.1.10
   H+ + Nicotinamide adenine dinucleotide phosphate - reduced + trans-ante-isoundec-2-enoyl-[acyl-carrier protein] => Ante-isoundecanoyl-ACP (ante-iso-C11:0ACP) + Nicotinamide adenine dinucleotide phosphate  (cytoplasm)
   Genes: SCO1814

182. enoyl-[acyl-carrier-protein] reductase (NADPH) (ante-iso-C9:0), EC 1.3.1.10
   H+ + Nicotinamide adenine dinucleotide phosphate - reduced + trans-ante-isonon-2-enoyl-[acyl-carrier protein] => Ante-isononanoyl-ACP (ante-iso-C9:0ACP) + Nicotinamide adenine dinucleotide phosphate  (cytoplasm)
   Genes: SCO1814

183. enoyl-[acyl-carrier-protein] reductase (NADPH) (ante-iso-C7:0), EC 1.3.1.10
   H+ + Nicotinamide adenine dinucleotide phosphate - reduced + trans-ante-isohep-2-enoyl-[acyl-carrier protein] => Ante-isoheptanoyl-ACP (ante-iso-C7:0ACP) + Nicotinamide adenine dinucleotide phosphate  (cytoplasm)
   Genes: SCO1814

184. germicidine synthase (germicidin B)
   3-Oxoante-isoheptanoyl-[acyl-carrier protein] + H+ + (S)-Methylmalonyl-CoA => acyl carrier protein + CO2 + Coenzyme A + germicidin B  (cytoplasm)
   Genes: SC2H12.20c

185. germicidine synthase (germicidin C)
   3-Oxoante-isoheptanoyl-[acyl-carrier protein] + (2S)-ethylmalonyl-CoA + H+ => acyl carrier protein + CO2 + Coenzyme A + germicidin C  (cytoplasm)
   Genes: SC2H12.20c

186. acyl-phosphate:glycerol-3-phosphate acyltransferase (C17:0)
   Glycerol 3-phosphate + heptadecanoyl-phosphate (n-C17:0) => 1-heptadecanoyl-sn-glycerol 3-phosphate + H+ + Phosphate  (cytoplasm)

187. 1-heptadecanoyl-sn-glycerol 3-phosphate O-acyltransferase (n-C17:0), EC 2.3.1.51
   1-heptadecanoyl-sn-glycerol 3-phosphate + Heptadecanoyl-ACP (n-C17:0ACP) => acyl carrier protein + 1,2-diheptadecanoyl-sn-glycerol 3-phosphate  (cytoplasm)
   Genes: SCM10.08c or 2SCG4.01 or 2SCG1.03 or SCL24.02 or 2SCI34.12c or SC6E10.16c

188. acylphosphatase (C17:0), EC 3.6.1.7
   H2O + heptadecanoyl-phosphate (n-C17:0) => 2 H+ + heptadecanoate (n-C17:0) + Phosphate  (cytoplasm)
   Genes: SC7A1.20

189. Triacylglycerol synthase (n-C17:0), EC 2.3.1.20
   1,2-Diacyl-sn-glycerol (diheptadecanoyl, n-C17:0) + Heptadecanoyl-ACP (n-C17:0ACP) => acyl carrier protein + Triacylglycerol (triheptadecanoyl, n-C17:0)  (cytoplasm)

190. enoyl-[acyl-carrier-protein] reductase (NADPH) (n-C17:0), EC 1.3.1.10
   H+ + Nicotinamide adenine dinucleotide phosphate - reduced + trans-heptadec-2-enoyl-[acyl-carrier protein] => Heptadecanoyl-ACP (n-C17:0ACP) + Nicotinamide adenine dinucleotide phosphate  (cytoplasm)
   Genes: SCO1814

191. acyl-(acyl carrier protein):phosphate acyltransferase (C15:0)
   H+ + Phosphate + Pentadecanoyl-ACP (n-C15:0ACP) => acyl carrier protein + Pentadecanoyl-phosphate (n-C15:0)  (cytoplasm)

192. acyl-phosphate:glycerol-3-phosphate acyltransferase (C15:0)
   Glycerol 3-phosphate + Pentadecanoyl-phosphate (n-C15:0) => 1-pentadecanoyl-sn-glycerol 3-phosphate + H+ + Phosphate  (cytoplasm)

193. 1-pentadecanoyl-sn-glycerol 3-phosphate O-acyltransferase (n-C15:0), EC 2.3.1.51
   1-pentadecanoyl-sn-glycerol 3-phosphate + Pentadecanoyl-ACP (n-C15:0ACP) => acyl carrier protein + 1,2-dipentadecanoyl-sn-glycerol 3-phosphate  (cytoplasm)
   Genes: SCM10.08c or 2SCG4.01 or 2SCG1.03 or SCL24.02 or 2SCI34.12c or SC6E10.16c

194. acylphosphatase (C15:0), EC 3.6.1.7
   H2O + Pentadecanoyl-phosphate (n-C15:0) => 2 H+ + Phosphate + Pentadecanoate (n-C15:0)  (cytoplasm)
   Genes: SC7A1.20

195. Triacylglycerol synthase (n-C15:0), EC 2.3.1.20
   1,2-Diacyl-sn-glycerol (dipentadecanoyl, n-C15:0) + Pentadecanoyl-ACP (n-C15:0ACP) => acyl carrier protein + Triacylglycerol (tripentadecanoyl, n-C15:0)  (cytoplasm)

196. enoyl-[acyl-carrier-protein] reductase (NADPH) (n-C15:0), EC 1.3.1.10
   H+ + Nicotinamide adenine dinucleotide phosphate - reduced + trans-pentadec-2-enoyl-[acyl-carrier protein] => Nicotinamide adenine dinucleotide phosphate + Pentadecanoyl-ACP (n-C15:0ACP)  (cytoplasm)
   Genes: SCO1814

197. enoyl-[acyl-carrier-protein] reductase (NADPH) (n-C13:0), EC 1.3.1.10
   H+ + Nicotinamide adenine dinucleotide phosphate - reduced + trans-tridec-2-enoyl-[acyl-carrier protein] => Nicotinamide adenine dinucleotide phosphate + Tridecanoyl-ACP (n-C13:0ACP)  (cytoplasm)
   Genes: SCO1814

198. enoyl-[acyl-carrier-protein] reductase (NADPH) (n-C11:0), EC 1.3.1.10
   H+ + Nicotinamide adenine dinucleotide phosphate - reduced + trans-undec-2-enoyl-[acyl-carrier protein] => Nicotinamide adenine dinucleotide phosphate + Undecanoyl-ACP (n-C11:0ACP)  (cytoplasm)
   Genes: SCO1814

199. enoyl-[acyl-carrier-protein] reductase (NADPH) (n-C9:0), EC 1.3.1.10
   H+ + Nicotinamide adenine dinucleotide phosphate - reduced + trans-non-2-enoyl-[acyl-carrier protein] => Nicotinamide adenine dinucleotide phosphate + Nonanoyl-ACP (n-C9:0ACP)  (cytoplasm)
   Genes: SCO1814

200. enoyl-[acyl-carrier-protein] reductase (NADPH) (n-C7:0), EC 1.3.1.10
   H+ + Nicotinamide adenine dinucleotide phosphate - reduced + trans-hep-2-enoyl-[acyl-carrier protein] => Heptanoyl-ACP (n-C7:0ACP) + Nicotinamide adenine dinucleotide phosphate  (cytoplasm)
   Genes: SCO1814

201. enoyl-[acyl-carrier-protein] reductase (NADPH) (n-C5:0), EC 1.3.1.10
   H+ + Nicotinamide adenine dinucleotide phosphate - reduced + trans-pent-2-enoyl-[acyl-carrier protein] => Nicotinamide adenine dinucleotide phosphate + Pentanoyl-ACP (n-C5:0ACP)  (cytoplasm)
   Genes: SCO1814

202. D(-)-tartrate dehydratase, EC 4.2.1.81
   D-tartrate => H2O + Oxaloacetate  (cytoplasm)
   Genes: SCO5044

203. Formyl-CoA Transferase, EC 2.8.3.16
   Formyl-CoA + Oxalate <=> Formate + Oxalyl-CoA  (cytoplasm)
   Genes: SCO6583

204. fructose-1-phosphate kinase, EC 2.7.1.56
   ATP + D-Fructose 1-phosphate => ADP + D-Fructose 1,6-bisphosphate + H+  (cytoplasm)
   Genes: SCE22.14c

205. L-idonate 5-dehydrogenase, EC 1.1.1.264
   5-Dehydro-D-gluconate + H+ + Nicotinamide adenine dinucleotide - reduced <=> L-Idonate + Nicotinamide adenine dinucleotide  (cytoplasm)
   Genes: SCI30A.03

206. L-idonate 5-dehydrogenase (NADP), EC 1.1.1.264
   5-Dehydro-D-gluconate + H+ + Nicotinamide adenine dinucleotide phosphate - reduced => L-Idonate + Nicotinamide adenine dinucleotide phosphate  (cytoplasm)
   Genes: SCI30A.03

207. b-galactosidase, EC 3.2.1.23
   H2O + Lactose => D-Galactose + D-Glucose  (cytoplasm)
   Genes: SCF81.25c or SCE65.15c or SC5H4.13 or SC3A7.15 or SC9B5.24 or SC6D11.03c

208. D-glucose O-acetyltransferase, EC 2.3.1.79
   Acetyl-CoA + D-Glucose <=> 6-Acetyl-D-glucose + Coenzyme A  (cytoplasm)
   Genes: SCBAC25F8.11c

209. xylose isomerase, EC 5.3.1.5
   D-Glucose <=> D-Fructose  (cytoplasm)
   Genes: SCO1169

210. hexokinase (D-fructose:ATP), EC 2.7.1.4
   ATP + D-Fructose => ADP + D-Fructose 6-phosphate + H+  (cytoplasm)
   Genes: SCC54.17

211. glucose 1-dehydrogenase, EC 1.1.1.47
   D-Glucose + Nicotinamide adenine dinucleotide => D-Glucono-1,5-lactone + H+ + Nicotinamide adenine dinucleotide - reduced  (cytoplasm)
   Genes: 2SCG61.17c

212. Aldose 1-epimerase, EC 5.1.3.3
   beta-D-glucose <=> D-Glucose  (cytoplasm)
   Genes: SC4A7.21 or SC4A7.35

213. Maltodextrin glucosidase (maltoheptaose)
   H2O + Maltoheptaose => D-Glucose + Maltohexaose  (extracellular)
   Genes: aml or amlB

214. 3-oxo-5,6-dehydrosuberyl-CoA thiolase, EC 2.3.1.223
   3-oxo-5,6-dehydrosuberyl-CoA + Coenzyme A => 2,3-dehydroadipyl-CoA + Acetyl-CoA  (cytoplasm)
   Genes: SCP8.07c and (SCO6701 or pcaF or SCE25.20 or SC5F2A.14)

215. maltose O-acetyltransferase, EC 2.3.1.79
   Acetyl-CoA + Maltose <=> Acetyl-maltose + Coenzyme A  (cytoplasm)
   Genes: SCBAC25F8.11c

216. mycothiol synthase, EC 2.3.1.189
   Acetyl-CoA + 1-O-[2-(L-Cysteinamido)-2-deoxy-alpha-D-glucopyranosyl]-1D-myo-inositol => Coenzyme A + mycothiol (reduced)  (cytoplasm)
   Genes: SCD84.18c

217. mycothiol reductase (nadp dependent)
   2 mycothiol (reduced) + Nicotinamide adenine dinucleotide phosphate <=> H+ + Mycothione + Nicotinamide adenine dinucleotide phosphate - reduced  (cytoplasm)

218. phosphoadenylyl-sulfate reductase (mycothiol), EC 1.8.4.8
   2 mycothiol (reduced) + 3'-Phosphoadenylyl sulfate => 2 H+ + Mycothione + Adenosine 3',5'-bisphosphate + Sulfite  (cytoplasm)
   Genes: SCO6100

219. 3',5'-bisphosphate nucleotidase, EC 3.1.3.97
   H2O + Adenosine 3',5'-bisphosphate => AMP + Phosphate  (cytoplasm)
   Genes: SCO5161

220. arsenate reductase, EC 1.20.4.1
   arsenate + 2 mycothiol (reduced) => arsenite + H2O + Mycothione  (cytoplasm)
   Genes: SCO2206 or arsC

221. ribonucleoside-diphosphate reductase (ADP) (mycothiol), EC 1.17.4.1
   ADP + 2 mycothiol (reduced) => dADP + H2O + Mycothione  (cytoplasm)
   Genes: (SCO5225 and SCO5226) or nrdJ

222. ribonucleoside-diphosphate reductase (GDP) (mycothiol), EC 1.17.4.1
   GDP + 2 mycothiol (reduced) => dGDP + H2O + Mycothione  (cytoplasm)
   Genes: (SCO5225 and SCO5226) or nrdJ

223. ribonucleoside-diphosphate reductase (CDP) (mycothiol), EC 1.17.4.1
   CDP + 2 mycothiol (reduced) => dCDP + H2O + Mycothione  (cytoplasm)
   Genes: (SCO5225 and SCO5226) or nrdJ

224. ribonucleoside-diphosphate reductase (UDP) (mycothiol), EC 1.17.4.1
   2 mycothiol (reduced) + UDP => dUDP + H2O + Mycothione  (cytoplasm)
   Genes: (SCO5225 and SCO5226) or nrdJ

225. acetyl-CoA acyltransferase (hexadecanoyl-CoA) (r), EC 2.3.1.16
   3-Oxooctadecanoyl-CoA + Coenzyme A <=> Acetyl-CoA + Palmitoyl-CoA (n-C16:0CoA)  (cytoplasm)
   Genes: 2SCG61.06c or SC1C3.15c or SCO6701 or pcaF

226. carboxybiotin-carboxyl-carrier-protein:acetyl-CoA carboxytransferase, EC 6.4.1.2
   Acetyl-CoA + Carboxybiotin-carboxyl-carrier protein <=> Holo-[carboxylase] + Malonyl-CoA  (cytoplasm)
   Genes: (SCO6271 or SCO4921) and SCC24.16 and SCO2777

227. biotin-carboxyl-carrier-protein:carbon-dioxide ligase (ADP-forming), EC 6.3.4.14
   ATP + Holo-[carboxylase] + Bicarbonate => ADP + Carboxybiotin-carboxyl-carrier protein + H+ + Phosphate  (cytoplasm)
   Genes: SCO2777 or SCO4921 or SCO6271

228. polyketide chain elongation 2
   Acetoacetyl-ACP (specific to actinorhodin PKS) + H+ + Malonyl-CoA => CO2 + Coenzyme A + 3,5-Dioxo-hexanoyl-[acp]  (cytoplasm)
   Genes: SCO5087 and SCO5088

229. polyketide chain elongation 3
   H+ + Malonyl-CoA + 3,5-Dioxo-hexanoyl-[acp] => CO2 + Coenzyme A + 3,5,7-Trioxo-octanoyl-[acp]  (cytoplasm)
   Genes: SCO5087 and SCO5088

230. polyketide chain elongation 4
   H+ + Malonyl-CoA + 3,5,7-Trioxo-octanoyl-[acp] => CO2 + Coenzyme A + 3,5,7,9-Tetraoxo-decanoyl-[acp]  (cytoplasm)
   Genes: SCO5087 and SCO5088

231. polyketide chain elongation 5
   H+ + Malonyl-CoA + 3,5,7,9-Tetraoxo-decanoyl-[acp] => CO2 + Coenzyme A + 3,5,7,9,11-Pentaoxo-dodecanoyl-[acp]  (cytoplasm)
   Genes: SCO5087 and SCO5088

232. polyketide chain elongation 6
   H+ + Malonyl-CoA + 3,5,7,9,11-Pentaoxo-dodecanoyl-[acp] => CO2 + Coenzyme A + 3,5,7,9,11,13-Hexaoxo-tetradecanoyl-[acp]  (cytoplasm)
   Genes: SCO5087 and SCO5088

233. polyketide chain elongation 7
   H+ + Malonyl-CoA + 3,5,7,9,11,13-Hexaoxo-tetradecanoyl-[acp] => CO2 + Coenzyme A + 3,5,7,9,11,13,15-Heptaoxo-hexadecanoyl-[acp]  (cytoplasm)
   Genes: SCO5087 and SCO5088

234. 3-oxoacyl-[acyl-carrier-protein] synthase (n-C14:0), EC 2.3.1.179
   Dodecanoyl-ACP (n-C12:0ACP) (redL) + H+ + Malonyl-CoA => 3-Oxotetradecanoyl-[acyl-carrier protein] + CO2 + Coenzyme A  (cytoplasm)
   Genes: SCO5892

235. glycine acyltransferase/alpha-oxoamine synthase
   3-Oxotetradecanoyl-[acyl-carrier protein] + Glycine => acyl carrier protein (specific to RED(redL)) + CO2 + H2O + 4-Keto-2-undecylpyrroline  (cytoplasm)
   Genes: SCO5892

236. acyl-[acyl-carrier-protein] synthetase  (n-C12:0), EC 6.2.1.20
   acyl carrier protein (specific to RED(redL)) + ATP + Dodecanoate (n-C12:0) => AMP + Dodecanoyl-ACP (n-C12:0ACP) (redL) + Diphosphate  (cytoplasm)
   Genes: SCO5892

237. dodecanoyl imtermediate transferase
   acyl carrier protein (specific to RED(redL)) + Dodecanoyl-ACP (n-C12:0ACP) (redQ) => acyl carrier protein (specific to RED(redQ)) + Dodecanoyl-ACP (n-C12:0ACP) (redL)  (cytoplasm)
   Genes: SCO5892

238. 2-undecyl-4-pyrrolinone reductase/dehydratase
   H+ + Nicotinamide adenine dinucleotide - reduced + 4-Keto-2-undecylpyrroline => H2O + Nicotinamide adenine dinucleotide + 2-Undecylpyrrole  (cytoplasm)
   Genes: SCO5893

239. undecylprodigiosin synthase
   ATP + H2O + 4-Methoxy-2,2'-bipyrrole-5-carbaldehyde + 2-Undecylpyrrole => AMP + 2 H+ + 2 Phosphate + undecylprodigiosin  (cytoplasm)
   Genes: SCO5896

240. SRUBSYN
   2 H+ + O2 + undecylprodigiosin => 2 H2O + Streptorubin B  (cytoplasm)
   Genes: SCO5897

241. 4-keto-2-undecylpyrroline, NADPH: oxidoreductase
   H+ + Nicotinamide adenine dinucleotide phosphate - reduced + 4-Keto-2-undecylpyrroline => H2O + Nicotinamide adenine dinucleotide phosphate + 2-Undecylpyrrole  (cytoplasm)
   Genes: SCO5893

242. malonyl-CoA:malonamoyl-[acyl-carrier protein] malonyltransferase, EC 2.3.1.260
   8 H+ + 8 Malonyl-CoA + Malonamoyl-[acyl-carrier protein] <=> 8 CO2 + 8 Coenzyme A + 18-Carbamoyl-3,5,7,9,11,13,15,17-octaoxooctadecanoyl-[acp]  (cytoplasm)
   Genes: SCO5087 and SCO5088

243. MMYSYN1
   Acetyl-CoA + malonyl-MmyA => CO2 + Coenzyme A + acetoacetyl-MmyA  (cytoplasm)
   Genes: SCP1233B

244. MMYSYN2
   acetoacetyl-MmyA + pentose intermediate => MmyA + butenolide intermediate  (cytoplasm)
   Genes: SCP1233

245. MMYSYN3
   butenolide intermediate => methylenomycin C  (cytoplasm)

246. MMSYNA
   methylenomycin C => methylenomycin A  (cytoplasm)

247. MMSYNB
   methylenomycin C => CO2 + methylenomycin B  (cytoplasm)

248. ring 1,2-phenylacetyl-CoA epoxidase (NADPH)
   H+ + Nicotinamide adenine dinucleotide phosphate - reduced + O2 + Phenylacetyl-CoA => H2O + Nicotinamide adenine dinucleotide phosphate + Ring 1,2-epoxyphenylacetyl-CoA  (cytoplasm)
   Genes: paaA and paaB and SCO7473 and SCO7474 and SCBAC17A6.08

249. ring 1,2-epoxyphenylacetyl-CoA isomerase (oxepin-CoA forming)
   Ring 1,2-epoxyphenylacetyl-CoA <=> 2-oxepin-2(3H)-ylideneacetyl-CoA  (cytoplasm)
   Genes: SCP8.07c

250. D-sorbitol oxidase
   O2 + D-Sorbitol => D-Fructose + Hydrogen peroxide  (cytoplasm)
   Genes: aldo

251. xylitol oxidase, EC 1.1.3.41
   O2 + Xylitol => Hydrogen peroxide + D-Xylulose  (cytoplasm)
   Genes: aldo

252. inorganic diphosphatase, EC 3.6.1.1
   H2O + Diphosphate => H+ + 2 Phosphate  (cytoplasm)
   Genes: SCO3409 or hppA

253. aminopeptidase (pro-gly), EC 3.4.11.2
   H2O + L-Prolinylglycine => Glycine + L-Proline  (cytoplasm)
   Genes: SC7H2.32c or SC8E4A.05 or SCO2643

254. calcium-dependent antibiotics non-ribosomal peptide synthetase
   L-4-Hydroxyphenylglycine + L-Asparagine + 3 L-Aspartate + 11 ATP + trans-2,3-epoxyhexanoyl-CoA + Glycine + L-3-methylglutamic acid + L-Serine + L-Threonine + 2 L-Tryptophan => 11 AMP + calcium-dependent antibiotics intermediate 1 + Coenzyme A + 11 H+ + 11 Diphosphate  (cytoplasm)
   Genes: SCO3230 and SCO3231 and SCO3232

255. asparagine oxygenase (calcium-dependent antibiotics)
   2-Oxoglutarate + calcium-dependent antibiotics intermediate 1 + O2 => calcium-dependent antibiotics intermediate 2 + CO2 + Succinate  (cytoplasm)
   Genes: SCE29.05c

256. 3-hydroxyasparagine phosphotransferase (calcium-dependent antibiotics)
   ATP + calcium-dependent antibiotics intermediate 2 => ADP + calcium-dependent antibiotics 2b + H+  (cytoplasm)
   Genes: SCE29.03

257. L-prolyladenylate synthase
   ATP + H+ + L-Proline => Diphosphate + L-prolyl-AMP  (cytoplasm)
   Genes: SCO5891

258. L-prolyladenylate-PCP transaminoacylase
   peptidyl carrier protein (redO) + L-prolyl-AMP => AMP + H+ + L-prolyl-[peptidyl carrier protein] (redO)  (cytoplasm)
   Genes: SCO5889

259. L-prolyl-RedO oxidase
   2 Flavin adenine dinucleotide oxidized + L-prolyl-[peptidyl carrier protein] (redO) => 2 Flavin adenine dinucleotide reduced + H+ + L-pyrrolyl-[peptidyl carrier protein] (redO)  (cytoplasm)
   Genes: redW

260. pyrrole-2-carboxyl intermediate transferase
   redX-ketoacyl synthases domain + L-pyrrolyl-[peptidyl carrier protein] (redO) => peptidyl carrier protein (redO) + L-pyrrolyl-redX-ketoacyl synthases domain  (cytoplasm)
   Genes: redX

261. peptidyl-carrier-protein phosphodiesterase (redO), EC 3.1.4.14
   peptidyl carrier protein (redO) + H2O => Apo-[acyl-carrier-protein] + H+ + Pantetheine 4'-phosphate  (cytoplasm)
   Genes: SCJ4.27

262. peptidyl-carrier protein synthase (redO), EC 2.7.8.7
   Apo-[acyl-carrier-protein] + Coenzyme A => peptidyl carrier protein (redO) + H+ + Adenosine 3',5'-bisphosphate  (cytoplasm)
   Genes: SCO5883

263. beta-keto-beta-pyrrolyl-propanoyl-[acyl-carrier-protein] synthase
   H+ + Malonyl-[acyl-carrier protein] (specific to RED(redN)) + L-pyrrolyl-redX-ketoacyl synthases domain => redX-ketoacyl synthases domain + CO2 + beta-keto-beta-pyrrolyl-propanoyl-[acyl-carrier-protein] (redN)  (cytoplasm)
   Genes: redX and SCO5890

264. L-serine acyltransferase/alpha-oxoamine synthase
   beta-keto-beta-pyrrolyl-propanoyl-[acyl-carrier-protein] (redN) + L-Serine => acyl carrier protein (specific to RED(redN)) + CO2 + H2O + 4-Hydroxy-2,2'-bipyrrole-5-methanol  (cytoplasm)
   Genes: SCO5890

265. 4-hydroxy-2,2'-bipyrrole-5-methanol methyltransferase
   S-Adenosyl-L-methionine + 4-Hydroxy-2,2'-bipyrrole-5-methanol => S-Adenosyl-L-homocysteine + H+ + 4-methoxy-2,2'-bipyrrole-5-methanol  (cytoplasm)
   Genes: SCO5895

266. 4-methoxy-2,2'-bipyrrole-5-methanol dehydrogenase
   4-methoxy-2,2'-bipyrrole-5-methanol + Nicotinamide adenine dinucleotide => H+ + 4-Methoxy-2,2'-bipyrrole-5-carbaldehyde + Nicotinamide adenine dinucleotide - reduced  (cytoplasm)

267. R11662
   2-Methyl-3-n-amyl-pyrrole + ATP + 4-Methoxy-2,2'-bipyrrole-5-carbaldehyde => Prodigiosin + ADP + Phosphate  (cytoplasm)
   Genes: SCO5896

268. 4-hydroxy-2,2'-bipyrrole-5-methanal:NAD+ oxidoreductase
   4-Hydroxy-2,2'-bipyrrole-5-methanol + Nicotinamide adenine dinucleotide => H+ + 4-Hydroxy-2,2'-bipyrrole-5-carbaldehyde + Nicotinamide adenine dinucleotide - reduced  (cytoplasm)
   Genes: SCO5882

269. fatty-acyl-ACP hydrolase, EC 3.1.2.14
   H2O + Hexanoyl-ACP (n-C6:0ACP) => acyl carrier protein (specific to CDA) + H+ + Hexanoate (n-C6:0)  (cytoplasm)

270. fatty-acid-CoA ligase (hexanoate), EC 6.2.1.3
   ATP + Coenzyme A + Hexanoate (n-C6:0) => AMP + Hexanoyl-CoA (n-C6:0CoA) + Diphosphate  (cytoplasm)
   Genes: SC2G5.17 or SC2G5.16 or SC6G10.04 or SCC24.15 or SCC77.28c or SCC46.05c or SCE36.03 or 2SC10A7.10 or StBAC16H6.18c or SC4B5.02c or SC6F7.21 or SC7A12.11 or SCO4503 or SCO6790

271. acyl-CoA dehydrogenase (hexanoyl-CoA)
   Hexanoyl-CoA (n-C6:0CoA) + O2 => Hydrogen peroxide + trans-Hex-2-enoyl-CoA  (cytoplasm)
   Genes: SCE29.16c

272. hexenoyl-CoA monooxygenase
   H+ + trans-Hex-2-enoyl-CoA + Nicotinamide adenine dinucleotide phosphate - reduced + O2 => trans-2,3-epoxyhexanoyl-CoA + H2O + Nicotinamide adenine dinucleotide phosphate  (cytoplasm)
   Genes: SCE29.14c

273. fatty-acid-CoA thioesterase (hexanoate)
   H2O + Hexanoyl-CoA (n-C6:0CoA) => Coenzyme A + H+ + Hexanoate (n-C6:0)  (cytoplasm)
   Genes: SCG8A.07 or SCO2773

274. enoyl-[acyl-carrier-protein] reductase (NADPH) (n-C18:0), EC 1.3.1.10
   H+ + Nicotinamide adenine dinucleotide phosphate - reduced + trans-octadec-2-enoyl-[acyl-carrier protein] => Nicotinamide adenine dinucleotide phosphate + Octadecanoyl-ACP (n-C18:0ACP)  (cytoplasm)
   Genes: SCO1814

275. acyl-(acyl carrier protein):phosphate acyltransferase (C18:0)
   H+ + Octadecanoyl-ACP (n-C18:0ACP) + Phosphate => acyl carrier protein + Octadecanoyl-phosphate (n-C18:0)  (cytoplasm)

276. acyl-phosphate:glycerol-3-phosphate acyltransferase (C18:0)
   Glycerol 3-phosphate + Octadecanoyl-phosphate (n-C18:0) => 1-octadecanoyl-sn-glycerol 3-phosphate + H+ + Phosphate  (cytoplasm)

277. 1-octadecanoyl-sn-glycerol 3-phosphate O-acyltransferase (n-C18:0), EC 2.3.1.51
   1-octadecanoyl-sn-glycerol 3-phosphate + Octadecanoyl-ACP (n-C18:0ACP) => acyl carrier protein + 1,2-dioctadecanoyl-sn-glycerol 3-phosphate  (cytoplasm)
   Genes: SCM10.08c or 2SCG4.01 or 2SCG1.03 or SCL24.02 or 2SCI34.12c or SC6E10.16c

278. acylphosphatase (C18:0), EC 3.6.1.7
   H2O + Octadecanoyl-phosphate (n-C18:0) => 2 H+ + octadecanoate (n-C18:0) + Phosphate  (cytoplasm)
   Genes: SC7A1.20

279. fatty-acid-CoA ligase (octadecanoate), EC 6.2.1.3
   ATP + Coenzyme A + octadecanoate (n-C18:0) => AMP + Diphosphate + Stearoyl-CoA (n-C18:0CoA)  (cytoplasm)
   Genes: SC2G5.17 or SC2G5.16 or SC6G10.04 or SCC24.15 or SCC77.28c or SCC46.05c or SCE36.03 or 2SC10A7.10 or StBAC16H6.18c or SC4B5.02c or SC6F7.21 or SC7A12.11 or SCO4503 or SCO6790

280. acyl-CoA dehydrogenase (octadecanoyl-CoA), EC 1.3.99.3
   Flavin adenine dinucleotide oxidized + Stearoyl-CoA (n-C18:0CoA) <=> Flavin adenine dinucleotide reduced + trans-Octadec-2-enoyl-CoA  (cytoplasm)
   Genes: SCI30A.11 or SCO2774 or SCO6787

281. 3-cis-2-trans-enoyl-CoA isomerase, EC 5.3.3.8
   Octadecenoyl-CoA (n-C18:1CoA) <=> trans-Octadec-2-enoyl-CoA  (cytoplasm)
   Genes: SC5F2A.15

282. Triacylglycerol synthase (n-C18:0), EC 2.3.1.20
   1,2-Diacyl-sn-glycerol (dioctadecanoyl, n-C18:0) + Octadecanoyl-ACP (n-C18:0ACP) => acyl carrier protein + Triacylglycerol (trioctadecanoyl, n-C18:0)  (cytoplasm)

283. trans-2-decenoyl-ACP isomerase
   trans-Dec-2-enoyl-[acyl-carrier protein] <=> cis-dec-3-enoyl-[acyl-carrier protein] (n-C10:1)  (cytoplasm)

284. 3-oxoacyl-[acyl-carrier-protein] synthase (n-C12:1), EC 2.3.1.179
   cis-dec-3-enoyl-[acyl-carrier protein] (n-C10:1) + H+ + Malonyl-[acyl-carrier protein] => 3-oxo-cis-dodec-5-enoyl-[acyl-carrier protein] + acyl carrier protein + CO2  (cytoplasm)
   Genes: SCO0548 or SCO2390 or SCO1266 or SCO3248

285. 3-oxoacyl-[acyl-carrier-protein] reductase (n-C12:1), EC 1.1.1.100
   3-oxo-cis-dodec-5-enoyl-[acyl-carrier protein] + H+ + Nicotinamide adenine dinucleotide phosphate - reduced <=> (R)-3-hydroxy-cis-dodec-5-enoyl-[acyl-carrier protein] + Nicotinamide adenine dinucleotide phosphate  (cytoplasm)
   Genes: fabG or fabG or SCO1346 or SCO1815 or SCI8.16 or SCO3502 or fabG or SCD31.06 or SCO6264 or SCO7266

286. 3-hydroxyacyl-[acyl-carrier-protein] dehydratase (n-C12:1), EC 4.2.1.58
   (R)-3-hydroxy-cis-dodec-5-enoyl-[acyl-carrier protein] => H2O + trans-3-cis-5-dodecenoyl-[acyl-carrier protein]  (cytoplasm)

287. enoyl-[acyl-carrier-protein] reductase (NADH) (n-C12:1), EC 1.3.1.9
   H+ + Nicotinamide adenine dinucleotide - reduced + trans-3-cis-5-dodecenoyl-[acyl-carrier protein] => cis-dodec-5-enoyl-[acyl-carrier protein] (n-C12:1) + Nicotinamide adenine dinucleotide  (cytoplasm)
   Genes: SCO1814

288. 3-oxoacyl-[acyl-carrier-protein] synthase (n-C14:1), EC 2.3.1.179
   cis-dodec-5-enoyl-[acyl-carrier protein] (n-C12:1) + H+ + Malonyl-[acyl-carrier protein] => 3-oxo-cis-myristol-7-eoyl-[acyl-carrier protein] + acyl carrier protein + CO2  (cytoplasm)
   Genes: SCO0548 or SCO2390 or SCO1266 or SCO3248

289. 3-oxoacyl-[acyl-carrier-protein] reductase (n-C14:1), EC 1.1.1.100
   3-oxo-cis-myristol-7-eoyl-[acyl-carrier protein] + H+ + Nicotinamide adenine dinucleotide phosphate - reduced <=> (R)-3-hydroxy-cis-myristol-7-eoyl-[acyl-carrier protein] + Nicotinamide adenine dinucleotide phosphate  (cytoplasm)
   Genes: fabG or fabG or SCO1346 or SCO1815 or SCI8.16 or SCO3502 or fabG or SCD31.06 or SCO6264 or SCO7266

290. 3-hydroxyacyl-[acyl-carrier-protein] dehydratase (n-C14:1), EC 4.2.1.58
   (R)-3-hydroxy-cis-myristol-7-eoyl-[acyl-carrier protein] => H2O + trans-3-cis-7-myristoleoyl-[acyl-carrier protein]  (cytoplasm)

291. enoyl-[acyl-carrier-protein] reductase (NADH) (n-C14:1), EC 1.3.1.9
   H+ + Nicotinamide adenine dinucleotide - reduced + trans-3-cis-7-myristoleoyl-[acyl-carrier protein] => Nicotinamide adenine dinucleotide + cis-tetradec-7-enoyl-[acyl-carrier protein] (n-C14:1)  (cytoplasm)
   Genes: SCO1814

292. 3-oxoacyl-[acyl-carrier-protein] synthase (n-C16:1), EC 2.3.1.179
   H+ + Malonyl-[acyl-carrier protein] + cis-tetradec-7-enoyl-[acyl-carrier protein] (n-C14:1) => 3-oxo-cis-palm-9-eoyl-[acyl-carrier protein] + acyl carrier protein + CO2  (cytoplasm)
   Genes: SCO0548 or SCO2390 or SCO1266 or SCO3248

293. 3-oxoacyl-[acyl-carrier-protein] reductase (n-C16:1), EC 1.1.1.100
   3-oxo-cis-palm-9-eoyl-[acyl-carrier protein] + H+ + Nicotinamide adenine dinucleotide phosphate - reduced <=> (R)-3-hydroxy-cis-palm-9-eoyl-[acyl-carrier protein] + Nicotinamide adenine dinucleotide phosphate  (cytoplasm)
   Genes: fabG or fabG or SCO1346 or SCO1815 or SCI8.16 or SCO3502 or fabG or SCD31.06 or SCO6264 or SCO7266

294. 3-hydroxyacyl-[acyl-carrier-protein] dehydratase (n-C16:1), EC 4.2.1.58
   (R)-3-hydroxy-cis-palm-9-eoyl-[acyl-carrier protein] => H2O + trans-3-cis-9-palmitoleoyl-[acyl-carrier protein]  (cytoplasm)

295. enoyl-[acyl-carrier-protein] reductase (NADH) (n-C16:1), EC 1.3.1.9
   H+ + Nicotinamide adenine dinucleotide - reduced + trans-3-cis-9-palmitoleoyl-[acyl-carrier protein] => cis-hexadec-9-enoyl-[acyl-carrier protein] (n-C16:1) + Nicotinamide adenine dinucleotide  (cytoplasm)
   Genes: SCO1814

296. 3-oxoacyl-[acyl-carrier-protein] synthase (n-C18:1), EC 2.3.1.179
   H+ + cis-hexadec-9-enoyl-[acyl-carrier protein] (n-C16:1) + Malonyl-[acyl-carrier protein] => 3-oxo-cis-vacc-11-enoyl-[acyl-carrier protein] + acyl carrier protein + CO2  (cytoplasm)
   Genes: SCO0548 or SCO2390 or SCO1266 or SCO3248

297. 3-oxoacyl-[acyl-carrier-protein] reductase (n-C18:1), EC 1.1.1.100
   3-oxo-cis-vacc-11-enoyl-[acyl-carrier protein] + H+ + Nicotinamide adenine dinucleotide phosphate - reduced <=> (R)-3-hydroxy-cis-vacc-11-enoyl-[acyl-carrier protein] + Nicotinamide adenine dinucleotide phosphate  (cytoplasm)
   Genes: fabG or fabG or SCO1346 or SCO1815 or SCI8.16 or SCO3502 or fabG or SCD31.06 or SCO6264 or SCO7266

298. 3-hydroxyacyl-[acyl-carrier-protein] dehydratase (n-C18:1), EC 4.2.1.58
   (R)-3-hydroxy-cis-vacc-11-enoyl-[acyl-carrier protein] => H2O + trans-3-cis-11-vacceoyl-[acyl-carrier protein]  (cytoplasm)

299. enoyl-[acyl-carrier-protein] reductase (NADH) (n-C18:1), EC 1.3.1.9
   H+ + Nicotinamide adenine dinucleotide - reduced + trans-3-cis-11-vacceoyl-[acyl-carrier protein] => Nicotinamide adenine dinucleotide + cis-octadec-11-enoyl-[acyl-carrier protein] (n-C18:1)  (cytoplasm)
   Genes: SCO1814

300. acyl-(acyl carrier protein):phosphate acyltransferase (C18:1)
   H+ + cis-octadec-11-enoyl-[acyl-carrier protein] (n-C18:1) + Phosphate => acyl carrier protein + Octadecanoyl-phosphate (n-C18:1)  (cytoplasm)

301. acyl-phosphate:glycerol-3-phosphate acyltransferase (C18:1)
   Glycerol 3-phosphate + Octadecanoyl-phosphate (n-C18:1) => 1-octadec-11-enoyl-sn-glycerol 3-phosphate + H+ + Phosphate  (cytoplasm)

302. 1-octadec-7-enoyl-sn-glycerol 3-phosphate O-acyltransferase (n-C18:1), EC 2.3.1.51
   1-octadec-11-enoyl-sn-glycerol 3-phosphate + cis-octadec-11-enoyl-[acyl-carrier protein] (n-C18:1) => acyl carrier protein + 1,2-dioctadec-11-enoyl-sn-glycerol 3-phosphate  (cytoplasm)
   Genes: SCM10.08c or 2SCG4.01 or 2SCG1.03 or SCL24.02 or 2SCI34.12c or SC6E10.16c